Hmga1 (MGI:MGI:96160)
GO-CAM causal activity model. Organism: Mus musculus.

Annotated activities:
- Hmga1 has DNA-binding transcription activator activity, RNA polymerase II-specific; input Ccnb2 [direct assay: PMID 19223528]
- Hmga1 acts causally upstream of or within spermatogenesis [mutant phenotype: PMID 12874803]
Other statements:
- Hmga1 (located in nucleus (part of Sertoli cell; part of testis)) [direct assay: PMID 12032866]
- Hmga1 (located in nucleus (part of spermatogonium; part of testis)) [direct assay: PMID 12032866]
- Hmga1 (located in nucleus (part of testis; part of spermatid)) [direct assay: PMID 12032866]
- Hmga1 (located in nucleus (part of testis; part of spermatocyte)) [direct assay: PMID 12032866]